Curated chemical-gene interactions, Comparative Toxicogenomics Database
Organism: Homo sapiens

The compound results in increased expression of mRNA:
- ATM, BAG3, BCL2L10, BCL2L11, BIRC6, BIRC8, BMP7, BTG2, CARD6, CHEK1, CHEK2, CXCL8, DDIT3, FANCG, GADD45G, GDF9, IL12B, IL13, IL16, IL17C, IL19, IL21, IL24, IL36G, IL37, IL4, IL9, LIG1, NAIP, NOL3, PCBP4, PNKP, PPP1R15A, PYCARD, RAD18, RAD50, TGFB2, TGFB3, TNF, TNFRSF10A, TNFRSF25, TNFSF12, TNFSF8, TP73, TREX1, XRCC2, XRCC3 (PMID 20498034)

The compound results in decreased expression of mRNA:
- ANKRD17, ATRX, BCLAF1, BNIP2, BNIP3L, DAPK1, RAD21, RBBP8 (PMID 20498034)

The compound results in increased activity of protein:
- CASP8 (PMID 19536525)

Compound: brevetoxin 2 (MeSH C546611)
